Regulated entity: EIF4G1
Type: protein
Organism: Homo sapiens
Identifier: Q04637
Protein name: Eukaryotic translation initiation factor 4 gamma 1

Curated causal relations that act on it:
PRKCA (Protein kinase C alpha type) up-regulates the activity of EIF4G1 by phosphorylation at Ser1185 (RTPATKRsFSKEVEE).
  Evidence (PMID 21576361; Homo sapiens, HEK-293 cell): Phospho-proteomic and mutational analyses revealed that eIF4G1 is a substrate for PKCα at Ser1186.

EIF3_complex (complex: EIF3F, EIF3D, EIF3H, EIF3G, EIF3J, EIF3B, EIF3E, EIF3I, EIF3A, EIF3M, EIF3C, EIF3K, EIF3L) up-regulates the activity of EIF4G1 by stabilization.
  Evidence (PMID 17581632; Homo sapiens): EIF3 plays many functions in initiation complex formation. It interacts with eIF1, eIF5, eIF4B and eIF4G, and the direct interaction between eIF3 and eIF4G may serve as a bridge between the 40S ribosomal subunit and eIF4F-bound mRNA (Hershey and Merrick, 2000). eIF3 stabilizes the binding of the eIF2-GTP-Met-tRNAiMet ternary complex to the 40S subunit

4E2RCat (chemical) down-regulates the activity of EIF4G1 by chemical inhibition.
  Evidence (PMID 21507972; Homo sapiens, epithelial cell): Characterization of 4E2RCat, an inhibitor of eIF4E-eIF4G interaction. Herein we describe a molecule from this screen that prevents the interaction between eIF4E (the cap-binding protein) and eIF4G (a large scaffolding protein), inhibiting cap-dependent translation. This inhibitor significantly decreased human coronavirus 229E (HCoV-229E) replication, reducing the percentage of infected cells and intra- and extracellular infectious virus titers.